SynGO synapse annotation of Robo2
Organism: Mus musculus
Type: Gene Ontology causal activity model
Rationale: Figure 2. Robo2 is required for synapse formation in hippocampal CA1 pyramidal neurons. Figure S6A. Robo2 is required for synaptic development, rather than maintenance. Figure 3. Robo2 induces excitatory synapse formation in a Slit-dependent manner. Robo2 does not induce inhibitory synapse formation as evidenced by the absence of clustering the inhibitory presynaptic marker Vgat1 in immunohistochemistry. Experimental description: "In vitro electrophysiology Slice preparation Mice of either sex (total of n = 8, n = 3 female, n = 5 male, between P22-P27)"

Annotated activities:
1. activity of Robo2 [PMID 34686348]
   part of: synapse maturation (occurs in glutamatergic synapse (part of hippocampal formation)) [PMID 34686348]

Gene products: Robo2